A KEGG ortholog group

[Functional classification]
KEGG Orthology (KO) > Brite Hierarchies > Protein families: genetic information processing > Ribosome biogenesis
Ribosome biogenesis > Eukaryotic type > 90S particles > Other 90S particles
Ribosome biogenesis > Eukaryotic type > Pre-60S particles > Other pre-60S particles

This ortholog is periodic tryptophan protein 1.
KEGG ortholog K14791
Symbol: PWP1

[Genes in model organisms]
Homo sapiens (human): PWP1
Mus musculus (house mouse): Pwp1
Drosophila melanogaster (fruit fly): nclb
Caenorhabditis elegans (nematode): pwp-1
Saccharomyces cerevisiae (budding yeast): PWP1
Arabidopsis thaliana (thale cress): AT4G18900, AT4G18905, AT4G35370
Rattus norvegicus (rat): Pwp1
Danio rerio (zebrafish): pwp1
Schizosaccharomyces pombe (fission yeast): pwp1
Oryza sativa japonica (Japanese rice): 4327260

[Cross-references]
COG: COG2319

[References]
Duronio RJ et al. Comparative analysis of the beta transducin family with identification of several new members including PWP1, a nonessential gene of Saccharomyces cerevisiae that is divergently transcribed from NMT1. Proteins 13:41-56 (1992) PMID:1594577
